Reaction class: C8x-C8y:*-O1a:C8x+N4x-C8x+N4x
KEGG reaction class RC02573 (atom-type changes at the reaction centre, the different atoms and the matched atoms)

## Substrate-product pairs
- Pyrrole-2-carboxylate / 5-Hydroxypyrrole-2-carboxylate

## Reactions
- Pyrrole-2-carboxylate + NADH + H+ + Oxygen <=> 5-Hydroxypyrrole-2-carboxylate + NAD+ + H2O (R09586)
